A pathway in Mus musculus.

Interactions (the order is not curated; it follows the arrows of the diagram):
1. (Acetylcholine, Muscarine) binds Muscarinic Acetylcholine Receptors
2. (Epinephrine, Norepinephrine) binds (Adra2c, Adra1a, Adrb3, Adra1b, Adra2a, Adrb1, Adra2b, Adra1d, Adrb2)
3. Histamine binds (Hrh1, Hrh2)
4. Dopamine binds (Drd3, Drd5, Drd4, Drd2, Drd1a)
5. Serotonin binds (Htr4, Htr5b, Htr6, Htr1d, Htr7, Htr2a, Htr1f, Htr5a, Htr2c, Htr2b, Htr1a, Htr1b)
6. Drd1a -> Gs Pathway
7. Htr1a -> Gi/Go Pathway
8. Adra1a -> Gq/G11 Pathway
9. Hrh1 -> Gq/G11 Pathway
10. Chrm1 -> Gq/G11 Pathway
11. Drd2 -> Gi/Go Pathway
12. Htr1b -> Gi/Go Pathway
13. Adra1b -> Gq/G11 Pathway
14. Hrh2 -> Gs Pathway
15. Chrm2 -> Gi/Go Pathway
16. Drd3 -> Gi/Go Pathway
17. Htr1d -> Gi/Go Pathway
18. Adra1d -> Gq/G11 Pathway
19. Chrm3 -> Gq/G11 Pathway
20. Drd4 -> Gi/Go Pathway
21. Htr1f -> Gi/Go Pathway
22. Adra2a -> Gi/Go Pathway
23. Adra2a -> Gq/G11 Pathway
24. Chrm4 -> Gi/Go Pathway
25. Drd5 -> Gi/Go Pathway
26. Htr2a -> Gq/G11 Pathway
27. Adra2b -> Gi/Go Pathway
28. Chrm5 -> Gq/G11 Pathway
29. Htr2b -> Gq/G11 Pathway
30. Adra2c -> Gi/Go Pathway
31. Htr2c -> Gq/G11 Pathway
32. Adrb1 -> Gs Pathway
33. Adrb2 -> Gs Pathway
34. Htr5a -> Gs Pathway
35. Adrb3 -> Gs Pathway
36. Htr7 -> Gs Pathway

Genes and proteins (33): Hrh1, Adra2c, Htr4, Drd3, Hrh2, Chrm3, Adra1a, Drd5, Htr5b, Drd4, Adrb3, Adra1b, Chrm2, Htr6, Htr1d, Chrm1, Htr7, Chrm4, Drd2, Chrm5, Adra2a, Htr2a, Htr1f, Drd1, Htr5a, Adrb1, Adra2b, Htr2c, Htr2b, Htr1a, Adra1d, Htr1b, Adrb2

Metabolites: Serotonin, Epinephrine, Norepinephrine, Acetylcholine, Muscarine, Histamine, Dopamine

Pathway name: Monoamine GPCRs
Organism: Mus musculus. WikiPathways WP570.
This pathway was inferred from Homo sapiens pathway WP58(r20799)] with a 86% conversion rate.
Classified as: G protein mediated signaling pathway

G protein–coupled receptors (GPCRs) which are also known as seven-(pass)-transmembrane domain receptors, 7TM receptors, heptahelical receptors, serpentine receptor, and G protein–linked receptors (GPLR), constitute a large protein family of receptors that detect molecules outside the cell and activate internal signal transduction pathways and, ultimately, cellular responses. Coupling with G proteins, they are called seven-transmembrane receptors because they pass through the cell membrane seven times. Source: Wikipedia

Monoamine GPCRs are Rhodopsin-like GPCRs that bind to monoamine neurotransmitters. Monoamine neurotransmitters

Diagram labels: Histamine Receptors; Dopamine Receptors; Serotonin Receptors; Adrenergic Receptors